Pyrethrosin
KEGG compound C09536

## Properties
* Formula: C17H22O5
* Exact mass: 306.1467
* Mol weight: 306.35

## Classification
* Phytochemical compounds > Terpenoids > Sesquiterpenoids (C15) > Germacrenes

## Cross-references
* CAS: 28272-18-6
* PubChem: 11727
* ChEBI: 8661
* KNApSAcK: C00003357
* NIKKAJI: J17.292H
